# Sodium channel modifier 1 (gene SCNM1, UniProt Q3ZBR0, BMDBP02291)

Organism: Bos taurus
Type: enzyme
General function: Involved in zinc ion binding
Specific function: Plays a role in alternative splicing of pre-mRNAs, possibly by contributing to the selection of non-consensus donor sites.

## Associated metabolites
Sodium